Calcium-binding mitochondrial carrier protein SCaMC-2 (gene SLC25A25, UniProt Q6KCM7, HMDBP07993, locus 9q34.11); also called Mitochondrial ATP-Mg/Pi carrier protein 3, Mitochondrial Ca(2+)-dependent solute carrier protein 3, Small calcium-binding mitochondrial carrier protein 2, Solute carrier family 25 member 25

Organism: Homo sapiens
Location: Mitochondrion inner membrane; Multi-pass membrane protein
General function: Involved in calcium ion binding
Specific function: Calcium-dependent mitochondrial solute carrier. Mitochondrial solute carriers shuttle metabolites, nucleotides, and cofactors through the mitochondrial inner membrane. May act as a ATP-Mg/Pi exchanger that mediates the transport of Mg-ATP in exchange for phosphate, catalyzing the net uptake or efflux of adenine nucleotides into or from the mitochondria.
Domains: Mito_carr (PF00153)

Associated metabolites
Calcium

Gene Ontology
Biological process: transmembrane transport
Cellular component: mitochondrial inner membrane; integral to membrane
Component: organelle membrane; mitochondrial inner membrane; organelle inner membrane; membrane; cell part
Function: cation binding; metal ion binding; binding; ion binding; calcium ion binding
Molecular function: calcium ion binding
Process: transport; establishment of localization; transmembrane transport

References
PMID 14702039, PMID 15489334, PMID 15164053, PMID 12975309, PMID 11572484, PMID 15054102, PMID 15123600